Complex: PDGFRB-SNX1 complex
Species: Homo sapiens
Database: CORUM
Description: SNX1, SNX1A, and SNX2 were readily coimmunoprecipitated with PDGF receptors (beta isoform), while SNX4 was coimmunoprecipitated to a lesser extent. As with the insulin receptor and EGF receptor, no association was detectable between the PDGF receptor and SNX3. SNX1 is a splice variant/isoform;
Functions: platelet-derived growth factor receptor activity; platelet-derived growth factor receptor binding
Cell line: human SNX expressed in COS7 cells
Purification: coimmunoprecipitation; western blot
Reference: PMID 9819414

Subunits (2):
- PDGFRB (platelet derived growth factor receptor beta): Platelet-derived growth factor receptor beta
- SNX1 (sorting nexin 1): Sorting nexin-1
